MNXR99632: Folylpolyglutamate synthetase (10fthf)

Reaction: H(+) (MNXM1) + ADP (MNXM40333) + 10-formyltetrahydrofolate-[Glu](7) (MNXM5422) + phosphate (MNXM9) = 10-formyltetrahydrofolate-[Glu](6) (MNXM3429) + ATP (MNXM3) + L-glutamate (MNXM741173)
Mass and charge balanced.
Compounds:
- H(+) (MNXM1; mnx:PROTON), H, charge 1, SMILES [H+]
- ADP (MNXM40333; chebi:456216), C10H12N5O10P2, charge -3, SMILES NC1=NC=NC2=C1N=CN2[C@@H]1O[C@H](COP(=O)([O-])OP(=O)([O-])[O-])[C@@H](O)[C@H]1O
- 10-formyltetrahydrofolate-[Glu](7) (MNXM5422; biggM:10fthf7glu), C50H57N13O25, charge -8, SMILES [H]/N=C1\N=C(O)C2=C(NCC(CN(C=O)C3=CC=C(C(=O)NC(CCC(=O)NC(CCC(=O)[O-])C(=O)NC(CCC(=O)[O-])C(=O)NC(CCC(=O)[O-])C(=O)NC(CCC(=O)[O-])C(=O)NC(CCC(=O)[O-])C(=O)NC(CCC(=O)[O-])C(=O)[O-])C(=O)[O-])C=C3)N2)N1
- phosphate (MNXM9; chebi:43474), HO4P, charge -2, SMILES [H]OP(=O)([O-])[O-]
- 10-formyltetrahydrofolate-[Glu](6) (MNXM3429; biggM:10fthf6glu), C45H51N12O22, charge -7, SMILES [H]/N=C1\N=C([O-])C2=C(NCC(CN(C=O)C3=CC=C(C(=O)N[C@H](CCC([O-])=NC(CCC([O-])=NC(CCC([O-])=NC(CCC([O-])=NC(CCC([O-])=NC(CCC(=O)[O-])C(=O)O)C(=O)O)C(=O)O)C(=O)O)C(=O)O)C(=O)O)C=C3)N2)N1
- ATP (MNXM3; chebi:30616), C10H12N5O13P3, charge -4, SMILES NC1=NC=NC2=C1N=CN2[C@@H]1O[C@H](COP(=O)([O-])OP(=O)([O-])OP(=O)([O-])[O-])[C@@H](O)[C@H]1O
- L-glutamate (MNXM741173; chebi:29985), C5H8NO4, charge -1, SMILES [NH3+][C@@H](CCC(=O)[O-])C(=O)[O-]

The same reaction in each source database:
- BiGG FPGS9 (Folylpolyglutamate synthetase (10fthf)): ADP C10H12N5O10P2 + H+ + Phosphate + 10-formyltetrahydrofolate-[Glu](7) = ATP C10H12N5O13P3 + L-Glutamate + 10-formyltetrahydrofolate-[Glu](6)
- BiGG FPGS9m (Folylpolyglutamate synthetase (10fthf), mitochondrial): ADP C10H12N5O10P2 + H+ + Phosphate + 10-formyltetrahydrofolate-[Glu](7) = ATP C10H12N5O13P3 + L-Glutamate + 10-formyltetrahydrofolate-[Glu](6)
- VMH FPGS9: 10-formyltetrahydrofolate-[Glu](6) + ATP + L-glutamate => 10-formyltetrahydrofolate-[Glu](7) + h + ADP + hydrogenphosphate
- VMH FPGS9m: 10-formyltetrahydrofolate-[Glu](6) + L-glutamate + ATP => 10-formyltetrahydrofolate-[Glu](7) + h + ADP + hydrogenphosphate
